# hypothetical protein (PA0194)

Organism: Pseudomonas aeruginosa PAO1
Location: Cytoplasmic
General function: oxidation-reduction process
Specific function: oxidoreductase activity

## Gene Ontology
Function: oxidoreductase activity
Process: oxidation-reduction process